MNXR154532: Metabolism (Formation/Degradation) of AlaGlyLys

Reaction: L-alanine (MNXM1105732) + L-lysine (MNXM1364268) + glycine (MNXM29) = H(+) (MNXM1) + Ala-Gly-Lys (MNXM744601) + 2 H2O (WATER)
Mass and charge balanced.

The same reaction in each source database:
- BiGG ALAGLYLYSr (Metabolism (Formation/Degradation) of AlaGlyLys): L-Alanine + Glycine + L-Lysine = 2 H2O H2O + Alanyl-Glycyl-Lysine
- VMH ALAGLYLYSr: 2 Water + Alanyl-Glycyl-Lysine => L-alanine + Glycine + L-lysine
